Relations of Homo sapiens BANK1 in Comparative Toxicogenomics Database, through Pathway Commons
Pathway Commons computed the links between genes from records about chemicals. Many just mean that two genes share a chemical or a treatment in the cited papers.

BANK1 has its expression controlled by NOG [PMID 27188386].
BANK1 has its state changed by AQP7 [PMID 11972053, 32406909]; AQP9 [PMID 11972053, 19341753, 32406909]; AS3MT [PMID 28537708, 32406909]; CTSL [PMID 23968587, 32406909]; GSTO1 [PMID 16930657, 32406909]; PNP [PMID 12928150, 19248796, 32406909]; SLCO1B1 [PMID 16479312, 32406909].
BANK1 is affected by 4,4'-sulfonyldiphenol [PMID 31601247]; 8-Br-cAMP [PMID 22079614]; Mercury [PMID 16823088]; N(alpha)-methyl-L-tryptophan [PMID 31054353]; O-methyleugenol [PMID 32234424]; aflatoxin B1 [PMID 22100608, 27153756, 32234424]; all-trans-retinoic acid [PMID 23724009]; aristolochic acid A [PMID 33212167]; arsenite(3-) [PMID 32406909]; benzo[a]pyrene [PMID 21569818, 27901495, 32234424]; butanal [PMID 26079696]; cadmium atom [PMID 35301059]; cisplatin [PMID 27594783]; copper(II) sulfate [PMID 19549813]; dorsomorphin [PMID 27188386]; entinostat [PMID 27188386]; ethyl methanesulfonate [PMID 23649840]; fonofos [PMID 22847954]; formaldehyde [PMID 23649840]; gallic acid [PMID 34408198]; parathion [PMID 22847954]; phenylmercury acetate [PMID 26272509, 27188386]; silicon dioxide [PMID 25895662]; sodium arsenite [PMID 25879800, 29301061]; terbufos [PMID 22847954].
BANK1 is affected by trichostatin A [PMID 24935251]; triclosan [PMID 30510588]; valproic acid [PMID 27188386, 28001369, 29154799].
BANK1 is in a complex with G3BP1.